# cholecystokinin A receptor
KEGG ortholog K04194
Symbol: CCKAR

[Pathways]
  Calcium signaling pathway (map04020)
  Neuroactive ligand-receptor interaction (map04080)
  Hormone signaling (map04081)
  Insulin secretion (map04911)
  Pancreatic secretion (map04972)

[Functional classification]
  KEGG Orthology (KO) > Brite Hierarchies > Protein families: signaling and cellular processes > G protein-coupled receptors
  G protein-coupled receptors > Rhodopsin family > Peptide > Cholecystokinin

[Genes in model organisms]
  Homo sapiens (human): CCKAR
  Mus musculus (house mouse): Cckar
  Drosophila melanogaster (fruit fly): CCKLR-17D3, X:complement(18707494..>18726572) CCKLR-17D1
  Caenorhabditis elegans (nematode): ckr-1, ckr-2
  Rattus norvegicus (rat): Cckar
  Danio rerio (zebrafish): cckbra, cckbrb, cckar

[Cross-references]
  GO: 0004951

[References]
  Miller LJ and Gao F. Structural basis of cholecystokinin receptor binding and regulation. Pharmacol Ther 119:83-95 (2008) doi:10.1016/j.pharmthera.2008.05.001
  Ulrich CD et al. Molecular cloning and functional expression of the human gallbladder cholecystokinin A receptor. Biochem Biophys Res Commun 193:204-11 (1993) PMID:8503909
